S100a4
Organism: Mus musculus
Protein name: Protein S100-A4

Receptors in cell-cell communication lists:
- Egfr (Epidermal growth factor receptor): listed by CellTalkDB, ConnectomeDB2025, LIANA mouse consensus; inferred from the human pair; PMID 30083275
- Ccr5 (C-C chemokine receptor type 5): listed by ConnectomeDB2025, LIANA mouse consensus; inferred from the human pair; PMID 30713770
- Erbb2 (Receptor tyrosine-protein kinase erbB-2): listed by CellTalkDB, LIANA mouse consensus; PMID 30083275
- Erbb3 (Receptor tyrosine-protein kinase erbB-3): listed by ConnectomeDB2025, LIANA mouse consensus; inferred from the human pair; PMID 30083275
- Ager (Advanced glycation end product-specific receptor): listed by ConnectomeDB2025; inferred from the human pair; PMID 16948116
- Anxa2 (Annexin A2): listed by ConnectomeDB2025; inferred from the human pair; PMID 15788416, 28669632
- Cxcr3 (C-X-C chemokine receptor type 3): listed by ConnectomeDB2025; inferred from the human pair; PMID 30713770
- Emb (Embigin): listed by ConnectomeDB2025; inferred from the human pair; PMID 30041429
- Erbb4 (Receptor tyrosine-protein kinase erbB-4): listed by ConnectomeDB2025; inferred from the human pair; PMID 30083275
- Pglyrp1 (Peptidoglycan recognition protein 1): listed by OmniPath ligrecextra
- Tlr4 (Toll-like receptor 4): listed by ConnectomeDB2025; inferred from the human pair; PMID 24643522